flaviolin dimer and mompain biosynthesis

Organisms with evidence: Streptomyces coelicolor A3(2), Streptomyces peucetius subsp. caesius ATCC 27952, Streptomyces griseus, Streptomyces antibioticus
Source: MetaCyc
The source copy stores no step order; order and directions below are inferred from shared metabolites.

Steps:
1. 5 malonyl-CoA + 5 H+ => 1,3,6,8-naphthalenetetrol + 5 CO2 + 5 coenzyme A + H2O (EC 2.3.1.233; RXN-9931)
   enzyme: 1,3,6,8-tetrahydroxynaphthalene synthase [Streptomyces coelicolor], encoded by rppA (SCO1206)
   enzyme: 1,3,6,8-tetrahydroxynaphthalene synthase [Streptomyces peucetius subsp. caesius ATCC 27952], encoded by rppA (B0FYK7)
   enzyme: 1,3,6,8-tetrahydroxynaphthalene synthase [Streptomyces griseus], encoded by rppA (Q54240)
2. 1,3,6,8-naphthalenetetrol + oxygen => flaviolin + H2O + H+ (EC 1.13.12.-; RXN-15586)
   enzyme: 1,3,6,8-tetrahydroxynaphthalene monooxygenase (quinone-forming) [Streptomyces antibioticus], encoded by MomA (Q5H782); activated by Ni2+, Co2+, Fe2+, Mn2+, Fe3+, Cu2+; inhibited by Zn2+, flaviolin, 8-hydroxyquinoline, o-phenanthroline
3. 2 flaviolin + 2 reduced ferredoxin [iron-sulfur] cluster + oxygen + 2 H+ => 3,3'-biflaviolin + 2 oxidized ferredoxin [iron-sulfur] cluster + 2 H2O (EC 1.14.19.69; RXN-9932)
   enzyme: 3,3'-biflaviolin synthase [Streptomyces coelicolor], encoded by CYP158A1 (SCO6998), CYP158A2 (SCO1207)
4. 2 flaviolin + 2 reduced ferredoxin [iron-sulfur] cluster + oxygen + 2 H+ => 3,8'-biflaviolin + 2 oxidized ferredoxin [iron-sulfur] cluster + 2 H2O (EC 1.14.19.69; RXN-9933)
   enzyme: 3,8'-biflaviolin synthase [Streptomyces coelicolor], encoded by CYP158A2 (SCO1207), CYP158A1 (SCO6998)
   follows step 2
5. flaviolin + NADH + H+ + oxygen => mompain + NAD+ + H2O (EC 1.14.13.-; RXN-15585)
   enzyme: flaviolin monooxygenase [Streptomyces antibioticus], encoded by MomA (Q5H782)
   follows step 2

Genes (4): rppA, MomA, CYP158A1, CYP158A2

Identifier: PWY-7513
Pathway class: Polyketide Biosynthesis
Expected taxonomic range: Bacteria
